MNXR166865: very-long-chain ceramide synthase

Reaction: hexacosanoyl-CoA + sphinganine = H(+) + N-hexacosanoylsphinganine + CoA
Mass and charge balanced.
Compounds:
- hexacosanoyl-CoA (MNXM1103880; chebi:64868), C47H82N7O17P3S, charge -4, SMILES CCCCCCCCCCCCCCCCCCCCCCCCCC(=O)SCCNC(=O)CCNC(=O)[C@H](O)C(C)(C)COP(=O)([O-])OP(=O)([O-])OC[C@H]1O[C@@H](N2C=NC3=C2N=CN=C3N)[C@H](O)[C@@H]1OP(=O)([O-])[O-]
- sphinganine (MNXM733692; chebi:57817), C18H40NO2, charge 1, SMILES CCCCCCCCCCCCCCC[C@@H](O)[C@@H]([NH3+])CO
- H(+) (MNXM1; mnx:PROTON), H, charge 1, SMILES [H+]
- N-hexacosanoylsphinganine (MNXM63798; chebi:52962), C44H89NO3, charge 0, SMILES CCCCCCCCCCCCCCCCCCCCCCCCCC(=O)N[C@@H](CO)[C@H](O)CCCCCCCCCCCCCCC
- CoA (MNXM727276; chebi:57287), C21H32N7O16P3S, charge -4, SMILES CC(C)(COP(=O)([O-])OP(=O)([O-])OC[C@H]1O[C@@H](N2C=NC3=C2N=CN=C3N)[C@H](O)[C@@H]1OP(=O)([O-])[O-])[C@@H](O)C(=O)NCCC(=O)NCCS
EC numbers: 2.3.1.297 (very-long-chain ceramide synthase)

The same reaction in each source database:
- MetaCyc RXN-20372: cerotoyl-CoA + sphinganine => N-(hexacosanoyl)-sphinganine + coenzyme A + H+
- Rhea 33351: hexacosanoyl-CoA + sphinganine = N-hexacosanoylsphinganine + CoA + H(+)
